Arabidopsis thaliana: enzymatic reactions outside pathways, EC 1.7

Source: AraCyc

Reactions:
- N,N'-dimethyl-p-phenylenediamine + aniline + 2 NADP+ <=> 4-dimethylaminophenylazobenzene + 2 NADPH + 2 H+ (EC 1.7.1.6; AZOBENZENE-REDUCTASE-RXN)
   enzyme: azobenzene reductase, encoded by AT4G35250.1; evidence: computational
